Mina: innate immunity interactions
Curated in InnateDB. Organism: Mus musculus.

- Mina interacts with Sp1 (physical association; Mina dna). chromatin immunoprecipitation assay, T cell, T-cell lymphoma cell, PMID 24324617
- Mina interacts with Sp3 (physical association; Mina dna). chromatin immunoprecipitation assay, T cell, T-cell lymphoma cell, PMID 24324617
- Stat4 interacts with Mina (transcriptional regulation; Mina dna). chromatin immunoprecipitation array, CD4-positive helper T cell, PMID 19710469